Enzyme class EC 6.6.1.-: Ligases > Forming nitrogen-metal bonds > Forming coordination complexes

Members:

- EC 6.6.1.1: magnesium chelatase. protoporphyrin IX + Mg(2+) + ATP + H2O = Mg-protoporphyrin IX + ADP + phosphate + 3 H(+)
- EC 6.6.1.2: cobaltochelatase. hydrogenobyrinate a,c-diamide + Co(2+) + ATP + H2O = cob(II)yrinate a,c diamide + ADP + phosphate + 5 H(+)
